Pathway figure: Chloroplast ROS and stress signaling
Paper: Chloroplast ROS and stress signaling. Mengping Li, et al. Plant Commun. 2022 Jan 10;3(1):100264. PMC8760138, F4

Caption: Impaired chloroplast proteostasis triggers an unfolded protein response.(A) ROS-driven PSII damage (PSIIoxi) is inevitable during photosynthesis. The thylakoid membrane FtsH protease, a heterohexameric complex, degrades damaged PSII core proteins, promoting PSII reassembly. The Arabidopsis var2 mutant, which lacks the major subunit of the FtsH hexamer FtsH2, accumulates oxidized PSII core proteins with a concurrent expression of genes required for chloroplast protein quality control (PQC) and ROS detoxification, a signaling pathway dubbed the chloroplast UPR (cpUPR). The var2-evoked cpUPR facilitates the removal of damaged chloroplast proteins, thereby restoring chloroplast proteostasis to a certain extent. Impaired PSII proteostasis causes accumulation of SA via the chloroplast isochorismate (ICS) pathway, resulting in the enhanced expression of SA-responsive genes.(B) A similar molecular response has also been shown in Arabidopsis and Chlamydomonas mutants with reduced stromal Clp protease activity. The cpUPR restores the aggregated enzyme DXS∗ in the MEP pathway in both the Arabidopsis clp mutant and WT plants treated with lincomycin (Lin, a prokaryotic translation inhibitor). Treating WT seedlings with Lin impairs the expression of plastid-encoded Clp protease subunits, thereby repressing Clp protease activity and inducing the cpUPR. The cpUPR-induced HEAT STRESS TRANSCRIPTION FACTOR A-2 (HsfA2) positively regulates the expression of PQC-related nuclear genes. Among them, chaperones Hsp70 and ClpB3 refold the aggregated DXS enzyme. Increased levels of both chaperones are also observed in the var2 mutant, suggesting that var2-driven oxidative stress may lead to aggregation of the DXS enzyme in the MEP pathway.
